Relations of Homo sapiens NR1I3 in PhosphoSitePlus, through Pathway Commons

NR1I3 has its phosphorylation controlled by PRKCA [PMID 19858220, 21873423, 23652203, 24252946, 28265001, 29133527].